Reaction: Phosphoenolpyruvate + XDP <-> Pyruvate + XTP (SABIO-RK)

Oryctolagus cuniculus: pyruvate kinase (EC 2.7.1.40), PKM (P11974). Source: Nucleotide specificity of pyruvate kinase and phosphoenolpyruvate carboxykinase (PMID 1009117).
  Phosphoenolpyruvate + XDP => Pyruvate + XTP; tissue muscle; rate law Michaelis-Menten; pH 7.4, 25 °C; concentration(Phosphoenolpyruvate) 0.0005 M, Vmax 0.001273 mol s^-1 g^-1, Km(XDP) 0.00107 M